Possible Homo sapiens genes, matched automatically to the figure's text: NFKB1, TLR4, PYCARD, TLR10, TLR3, RELB, IL1B, TLR5, TLR2, NFKB2, REL, TLR1, NLRP3, RELA, TLR6, TLR9, TLR8, TLR7

Caption: Two different types of stimuli are able to activate the inflammasome, pathogen associated molecular patterns (PAMPs) on the one hand and damage associated molecular patterns (DAMPs) on the other. A 2-hit-theory has been postulated, stating that for inflammasome activation two distinct signals are required. Only thereafter proIL-1β is cleaved by caspase-1, so that mature IL-1β can be secreted by macrophages and promote the inflammatory response.
Paper: Nontypeable Haemophilus Influenzae Infection Upregulates the NLRP3 Inflammasome and Leads to Caspase-1-Dependent Secretion of Interleukin-1β — A Possible Pathway of Exacerbations in COPD. Johannes Rotta detto Loria, et al. PLoS One. 2013;8(6):e66818. PMC3694113, Figure 7
Pathway figure: Nontypeable Haemophilus Influenzae Infection Upregulates the NLRP3 Inflammasome and Leads to Caspase-1-Dependent Secretion of Interleukin-1B — A Possible Pathway of Exacerbations in COPD
